Curated chemical-gene interactions, Comparative Toxicogenomics Database
Organism: Rattus norvegicus

Effects on cell and tissue processes:
- the compound inhibits the reaction [[Oxygen deficiency co-treated with Glucose deficiency] results in increased cell death], in Hippocampus, Cells, Cultured (PMID 22029386)

Compound: repinotan hydrochloride (MeSH C111221)
